# CK1

Organism: Rattus norvegicus
Source: iPTMnet
Note: the organism is that of the substrates

Substrates (phosphorylation sites) (2):
- Dspp (dentin sialophosphoprotein): S298 (UniProt); PMID 11042175
- Mapt (microtubule-associated protein tau): S513 (UniProt); S707 (UniProt); S715 (UniProt); PMID 22673903
